EC 2.7.4.1: ATP-polyphosphate phosphotransferase

Reaction catalysed:
- [phosphate](n) + ATP = [phosphate](n+1) + ADP
Other names: polyphosphate kinase; polyphosphoric acid kinase
Comments:
- The enzyme is responsible for the synthesis of most of the cellular polyphosphate, using the terminal phosphate of ATP as substrate.
Class: Transferases (EC 2.-.-.-) > Transferring phosphorus-containing groups (EC 2.7.-.-) > Phosphotransferases with a phosphate group as acceptor (EC 2.7.4.-)
Rhea reactions: [phosphate](n) + ATP = [phosphate](n+1) + ADP (RHEA:19573)
Cofactors recorded on its proteins: Mg(2+) (88), Mn(2+) (5)

Swiss-Prot proteins (94 in 92 organisms):
- Acidiphilium cryptum (strain JF-5): ppk (A5G1J3)
- Acinetobacter baumannii: ppk (Q9X4M8)
- Acinetobacter baumannii (strain AB307-0294): ppk (B7GXW8)
- Acinetobacter baumannii (strain ATCC 17978 / DSM 105126 / CIP 53.77 / LMG 1025 / NCDC KC755 / 5377): ppk (A3M3C8)
- Acinetobacter baumannii (strain AYE): ppk (B0V9M3)
- Aphanizomenon baltica: ppk (Q93AK9)
- Azorhizobium caulinodans (strain ATCC 43989 / DSM 5975 / JCM 20966 / LMG 6465 / NBRC 14845 / NCIMB 13405 / ORS 571): ppk (A8IMV5)
- Bacillus anthracis: ppk (Q81MN9)
- Bacillus cereus (strain ATCC 14579 / DSM 31 / CCUG 7414 / JCM 2152 / NBRC 15305 / NCIMB 9373 / NCTC 2599 / NRRL B-3711): ppk (Q819I5)
- Bartonella henselae (strain ATCC 49882 / DSM 28221 / CCUG 30454 / Houston 1) (Rochalimaea henselae): ppk (Q6G327)
- Bradyrhizobium sp. (strain BTAi1 / ATCC BAA-1182): ppk (A5EID1)
- Bradyrhizobium sp. (strain ORS 278): ppk (A4YTA9)
- Burkholderia ambifaria (strain ATCC BAA-244 / DSM 16087 / CCUG 44356 / LMG 19182 / AMMD) (Burkholderia cepacia (strain AMMD)): ppk (Q0BGI1)
- Burkholderia ambifaria (strain MC40-6): ppk (B1YMX3)
- Burkholderia cenocepacia (strain HI2424): ppk (A0K6D2)
- Burkholderia lata (strain ATCC 17760 / DSM 23089 / LMG 22485 / NCIMB 9086 / R18194 / 383): ppk (Q39HM0)
- Burkholderia multivorans (strain ATCC 17616 / 249): ppk (A9ACK7)
- Burkholderia orbicola (strain MC0-3): ppk (B1JZG0)
- Burkholderia vietnamiensis (strain G4 / LMG 22486) (Burkholderia cepacia (strain R1808)): ppk (A4JDB7)
- Campylobacter coli: ppk (O32350)
- Campylobacter hominis (strain ATCC BAA-381 / DSM 21671 / CCUG 45161 / LMG 19568 / NCTC 13146 / CH001A): ppk (A7I3Z5)
- Campylobacter jejuni (strain RM1221): ppk (Q5HT53)
- Campylobacter jejuni subsp. doylei (strain ATCC BAA-1458 / RM4099 / 269.97): ppk (A7H220)
- Campylobacter jejuni subsp. jejuni serotype O:2 (strain ATCC 700819 / NCTC 11168): ppk (Q9PMU0)
- Campylobacter jejuni subsp. jejuni serotype O:23/36 (strain 81-176): ppk (A1W0X7)
- Campylobacter jejuni subsp. jejuni serotype O:6 (strain 81116 / NCTC 11828): ppk (A8FN39)
- Campylobacter lari (strain RM2100 / D67 / ATCC BAA-1060): ppk (B9KCQ6)
- Chlorobaculum tepidum (strain ATCC 49652 / DSM 12025 / NBRC 103806 / TLS) (Chlorobium tepidum): ppk1 (P58991), ppk2 (O68984)
- Corynebacterium glutamicum (strain ATCC 13032 / DSM 20300 / JCM 1318 / BCRC 11384 / CCUG 27702 / LMG 3730 / NBRC 12168 / NCIMB 10025 / NRRL B-2784 / 534): ppk2B (Q8NM65)
- Dictyostelium discoideum (Social amoeba): ppkA (Q54BM7)
- Erythrobacter litoralis (strain HTCC2594): ppk (Q2NC49)
- Escherichia coli (strain K12): ppk (P0A7B1)
- Escherichia coli O157:H7: ppk (P0A7B2)
- Escherichia coli O6:H1 (strain CFT073 / ATCC 700928 / UPEC): ppk (Q8FF70)
- Exiguobacterium artemiae (strain DSM 17290 / CCUG 55495 / CIP 109462 / JCM 13490 / 255-15) (Exiguobacterium sibiricum): ppk (B1YL94)
- Exiguobacterium sp. (strain ATCC BAA-1283 / AT1b): ppk (C4L3Y8)
- Halalkalibacterium halodurans (strain ATCC BAA-125 / DSM 18197 / FERM 7344 / JCM 9153 / C-125) (Bacillus halodurans): ppk (Q9KD27)
- Helicobacter pylori (strain ATCC 700392 / 26695) (Campylobacter pylori): ppk (O25654)
- Helicobacter pylori (strain J99 / ATCC 700824) (Campylobacter pylori J99): ppk (Q9ZM10)
- Klebsiella pneumoniae: ppk (Q07411)
- Lactiplantibacillus plantarum (strain ATCC BAA-793 / NCIMB 8826 / WCFS1) (Lactobacillus plantarum): ppk (Q88YD2)
- Mycobacterium avium (strain 104): ppk (A0QJB3)
- Mycobacterium bovis (strain ATCC BAA-935 / AF2122/97): ppk (P65769)
- Mycobacterium bovis (strain BCG / Pasteur 1173P2): ppk (A1KMX8)
- Mycobacterium bovis (strain BCG / Tokyo 172 / ATCC 35737 / TMC 1019): ppk (C1AG99)
- Mycobacterium leprae (strain Br4923): ppk (B8ZS08)
- Mycobacterium leprae (strain TN): ppk (O33127)
- Mycobacterium marinum (strain ATCC BAA-535 / M): ppk (B2HII5)
- Mycobacterium tuberculosis (strain ATCC 25177 / H37Ra): ppk (A5U6Z5)
- Mycobacterium tuberculosis (strain ATCC 25618 / H37Rv): ppk (P9WHV9)
- Mycobacterium tuberculosis (strain CDC 1551 / Oshkosh): ppk (P9WHV8)
- Mycobacterium ulcerans (strain Agy99): ppk (A0PQ00)
- Mycolicibacterium gilvum (strain PYR-GCK) (Mycobacterium gilvum (strain PYR-GCK)): ppk (A4TE29)
- Mycolicibacterium paratuberculosis (strain ATCC BAA-968 / K-10) (Mycobacterium paratuberculosis): ppk (Q73VJ1)
- Neisseria gonorrhoeae (strain ATCC 700825 / FA 1090): ppk (Q5FAJ0)
- Neisseria meningitidis serogroup A / serotype 4A (strain DSM 15465 / Z2491): ppk (Q9JW42)
- Neisseria meningitidis serogroup B (strain ATCC BAA-335 / MC58): ppk (Q9JXS9)
- Neisseria meningitidis serogroup C (strain 053442): ppk (A9M159)
- Nitrobacter winogradskyi (strain ATCC 25391 / DSM 10237 / CIP 104748 / NCIMB 11846 / Nb-255): ppk (Q3SS86)
- Paraburkholderia phytofirmans (strain DSM 17436 / LMG 22146 / PsJN) (Burkholderia phytofirmans): ppk (B2SZQ7)
- Parasynechococcus marenigrum (strain WH8102): ppk (Q7U3D7)
- Prochlorococcus marinus (strain MIT 9313): ppk (Q7V3U5)
- Prosthecochloris aestuarii (strain DSM 271 / SK 413): ppk (B4S7P3)
- Pseudomonas aeruginosa: ppk (P0DP45)
- Pseudomonas aeruginosa (strain ATCC 15692 / DSM 22644 / CIP 104116 / JCM 14847 / LMG 12228 / 1C / PRS 101 / PAO1): ppk (P0DP44), ppx (Q9ZN70)
- Pseudomonas putida (strain ATCC 47054 / DSM 6125 / CFBP 8728 / NCIMB 11950 / KT2440): ppk (Q88CG4)
- Pseudomonas syringae pv. tomato (strain ATCC BAA-871 / DC3000): ppk (Q87UP6)
- Rhodopirellula baltica (strain DSM 10527 / NCIMB 13988 / SH1): ppk (Q7ULJ4)
- Rhodopseudomonas palustris (strain HaA2): ppk (Q2IX63)
- Rhodopseudomonas palustris (strain TIE-1): ppk (B3Q9Q6)
- Saccharomyces cerevisiae (strain ATCC 204508 / S288c) (Baker's yeast): VTC4 (P47075)
- Salmonella typhi: ppk (Q8Z4R0)
- Salmonella typhimurium (strain LT2 / SGSC1412 / ATCC 700720): ppk (O86090)
- Schizosaccharomyces pombe (strain 972 / ATCC 24843) (Fission yeast): vtc4 (P78810)
- Staphylococcus epidermidis (strain ATCC 12228 / FDA PCI 1200): ppk (Q8CR71)
- Staphylococcus epidermidis (strain ATCC 35984 / DSM 28319 / BCRC 17069 / CCUG 31568 / BM 3577 / RP62A): ppk (Q5HLE0)
- Staphylococcus haemolyticus (strain JCSC1435): ppk (Q4L8X9)
- Staphylococcus saprophyticus subsp. saprophyticus (strain ATCC 15305 / DSM 20229 / NCIMB 8711 / NCTC 7292 / S-41): ppk (Q4A040)
- Streptomyces coelicolor (strain ATCC BAA-471 / A3(2) / M145): ppk (Q9KZV6)
- Streptomyces griseus: ppk (Q9EUS8)
- Synechocystis sp. (strain ATCC 27184 / PCC 6803 / Kazusa): ppk (Q55898)
- Thermosynechococcus vestitus (strain NIES-2133 / IAM M-273 / BP-1): ppk (Q8DMA8)
- Trypanosoma brucei brucei (strain 927/4 GUTat10.1): vtc4 (Q382V9)
- Trypanosoma cruzi (strain CL Brener): Tc00.1047053511127.100 (Q4E409)
- Vibrio cholerae serotype O1 (strain ATCC 39315 / El Tor Inaba N16961): ppk (Q9KU07)
- Vibrio parahaemolyticus serotype O3:K6 (strain RIMD 2210633): ppk (Q87S51)
- Vibrio vulnificus (strain CMCP6): ppk (Q8DEW2)
- Vibrio vulnificus (strain YJ016): ppk (Q7MNJ0)
- Xanthobacter versatilis: ppk (A7IK14)
- Xylella fastidiosa (strain 9a5c): ppk (Q9PAC7)
- Xylella fastidiosa (strain Temecula1 / ATCC 700964): ppk (Q87A63)
- Yersinia pestis: ppk (Q8ZCX2)
